L-proline---[L-prolyl-carrier protein] ligase
EC 6.2.1.53
Class: Ligases > Forming carbon-sulfur bonds > Acid-thiol ligases
Systematic name: L-proline:[L-prolyl-carrier protein] ligase (AMP-forming)
Also called: pltF (gene name); bmp4 (gene name); pigI (gene name)

Reaction:
  ATP + L-proline + holo-[L-prolyl-carrier protein] = AMP + diphosphate + L-prolyl-[L-prolyl-carrier protein] (overall reaction)
  (1a) ATP + L-proline = diphosphate + (L-prolyl)adenylate
  (1b) (L-prolyl)adenylate + holo-[L-prolyl-carrier protein] = AMP + L-prolyl-[L-prolyl-carrier protein]

Reactions in KEGG:
  L-Proline + Peptidyl-carrier protein + ATP <=> L-Prolyl-[pcp] + AMP + Diphosphate (R06746)
  (L-Prolyl)adenylate + Peptidyl-carrier protein <=> AMP + L-Prolyl-[pcp] (R12057)
  ATP + L-Proline <=> Diphosphate + (L-Prolyl)adenylate (R12056)

Substrates:
  ATP; L-proline; holo-[L-prolyl-carrier protein]; (L-prolyl)adenylate

Products:
  AMP; diphosphate; L-prolyl-[L-prolyl-carrier protein]; (L-prolyl)adenylate

Pathways:
  Prodigiosin biosynthesis (map00333)
  Novobiocin biosynthesis (map00401)
  Metabolic pathways (map01100)
  Biosynthesis of secondary metabolites (map01110)

Comment:
  The enzyme participates in the biosynthesis of several pyrrole-containing compounds, such as undecylprodigiosin, prodigiosin, pyoluteorin, and coumermycin A1. It catalyses the activation of L-proline to an adenylate form, followed by its transfer to the 4'-phosphopantheine moiety of an L-prolyl-carrier protein.

Orthologs:
  L-proline---[L-prolyl-carrier protein] ligase (cloN4, couN4, K12719)
  L-proline---[L-prolyl-carrier protein] ligase (pigI, redM, K21780)

History:
  EC 6.2.1.53 created 2018

References:
  Thomas MG et al. Conversion of L-proline to pyrrolyl-2-carboxyl-S-PCP during undecylprodigiosin and pyoluteorin biosynthesis. Chem Biol 9:171-84 (2002) PMID:11880032
  Harris AK et al. The Serratia gene cluster encoding biosynthesis of the red antibiotic, prodigiosin, shows species- and strain-dependent genome context variation. Microbiology 150:3547-60 (2004) PMID:15528645
  Williamson NR et al. Biosynthesis of the red antibiotic, prodigiosin, in Serratia: identification of a novel 2-methyl-3-n-amyl-pyrrole (MAP) assembly pathway, definition of the terminal condensing enzyme, and implications for undecylprodigiosin biosynthesis in Streptomyces. Mol Microbiol 56:971-89 (2005) PMID:15853884
